Text mining of the figure suggests these Homo sapiens genes: KEAP1, GSK3B, FYN

Caption: Under normal conditions, Keap1 homodimerizes and forms Keap1-Cul3-E3 ligase complex, which facilitates Nrf2 ubiquitination and degradation. During I/R injury, Nrf2 is released from this complex and translocates into the nucleus without and binds with ARE to trigger the transcription of endogenous protective genes. Additionally, during this condition, PI3K, JNK, and PKC activate Nrf2 via phosphorylation, whereas GSK-3β inhibits Nrf2 activation through Fyn kinase activation. (ARE: Antioxidant Response Element, Keap1: Kelch-like ECH-associated protein 1, GSK3β: Glycogen synthase kinase-3β Nrf2: Nuclear factor (erythroid-derived 2)-related factor 2, P: phosphate, PI3K: Phosphoinositide 3-kinase, UbE2: Ubiquitin-conjugated E2 enzyme).
Paper: Pharmacological Protection against Ischemia-Reperfusion Injury by Regulating the Nrf2-Keap1-ARE Signaling Pathway. Bercis Imge Ucar, et al. Antioxidants (Basel). 2021 Jun;10(6):823. PMC8224095, F1
Pathway figure: Pharmacological Protection against Ischemia-Reperfusion Injury by Regulating the Nrf2-Keap1-ARE Signaling Pathway
